An enzyme class
Reactions measured:
- Acyl-CoA + Acceptor <-> Reduced acceptor + 2,3-Dehydroacyl-CoA

EC 1.3.8, With a flavin as acceptor (SABIO-RK enzyme)
Class: Oxidoreductases > Acting on the CH-CH group of donors > With a flavin as acceptor